Hierarchy: Drug Groups (part 4 of 10)
KEGG BRITE hierarchy br08330

Cardiovascular agent:
      D04774 Lorajmine hydrochloride
      DG01791 Hydroquinidine
        D08048 Hydroquinidine
        D08049 Hydroquinidine hydrochloride
      DG00209 Cibenzoline
        D03492 Cifenline
        D01455 Cifenline succinate
      DG01381 Pirmenol
        D08394 Pirmenol
        D01785 Pirmenol hydrochloride hydrate
        D06517 Pirmenol hydrochloride
    DG01651 Class Ib antiarrhythmic agent
      DG00196 Lidocaine
        D00358 Lidocaine
        D02086 Lidocaine hydrochloride
        D08127 Lidocaine hydrochloride monohydrate
      DG00197 Mexiletine
        D08215 Mexiletine
        D00639 Mexiletine hydrochloride
      DG00198 Tocainide
        D06172 Tocainide
        D02088 Tocainide hydrochloride
      DG00199 Aprindine
        D02969 Aprindine
        D01326 Aprindine hydrochloride
    DG01650 Class Ic antiarrhythmic agent
      DG00200 Propafenone
        D08435 Propafenone
        D00640 Propafenone hydrochloride
      DG00201 Flecainide
        D07962 Flecainide
        D00638 Flecainide acetate
      DG00202 Lorcainide
        D08020 Lorcainide
        D04778 Lorcainide hydrochloride
      DG00203 Encainide
        D07894 Encainide
        D03991 Encainide hydrochloride
      D10503 Ethacizine
      DG01257 Pilsicainide
        D08377 Pilsicainide
        D01554 Pilsicainide hydrochloride hydrate
  DG01648 Class III antiarrhythmic agent
    DG00204 Amiodarone
      D02910 Amiodarone
      D00636 Amiodarone hydrochloride
    D00645 Bretylium tosylate
    D07428 Bunaftine
    D00647 Dofetilide
    DG00205 Ibutilide
      D08060 Ibutilide
      D00648 Ibutilide fumarate
    DG00206 Tedisamil
      D06652 Tedisamil
      D06653 Tedisamil sesquifumarate
    DG00207 Dronedarone
      D02537 Dronedarone
      D03914 Dronedarone hydrochloride
    D06665 Vernakalant hydrochloride
    DG00307 Sotalol
      D08525 Sotalol
      D01026 Sotalol hydrochloride
    D01856 Nifekalant hydrochloride
    D02746 Acecainide hydrochloride
    D03037 Azimilide dihydrochloride
    D04955 Sematilide hydrochloride
  DG01806 Class II antiarrhythmic agent
    DG00303 Alprenolol
      D07156 Alprenolol
      D01182 Alprenolol hydrochloride
    DG00304 Oxprenolol
      D08318 Oxprenolol
      D01806 Oxprenolol hydrochloride
    D00513 Pindolol
    DG00305 Propranolol
      D08443 Propranolol
      D00483 Propranolol hydrochloride
    D00432 Nadolol
    DG00308 Carteolol
      D07624 Carteolol
      D00599 Carteolol hydrochloride
    DG00309 Tertatolol
      D07182 Tertatolol
      D08572 Tertatolol hydrochloride
    DG00312 Penbutolol
      D08074 Penbutolol
      D00602 Penbutolol sulfate
    D07183 Cloranolol
    D05587 Practolol
    DG00313 Metoprolol
      D02358 Metoprolol
      D00601 Metoprolol tartrate
      D00635 Metoprolol succinate
      D05011 Metoprolol fumarate
    D00235 Atenolol
    DG00314 Acebutolol
      D02338 Acebutolol
      D00597 Acebutolol hydrochloride
    DG00316 Bisoprolol
      D02342 Bisoprolol
      D00634 Bisoprolol fumarate
    DG00318 Esmolol
      D07916 Esmolol
      D00644 Esmolol hydrochloride
    D06646 Epanolol
    D07184 Talinolol
    DG03235 Landiolol
      D12410 Landiolol
      D01847 Landiolol hydrochloride
    D01504 Bufetolol hydrochloride
    DG01303 Arotinolol
      D07465 Arotinolol
      D01830 Arotinolol hydrochloride
    DG01323 Indenolol
      D08078 Indenolol
      D01958 Indenolol hydrochloride
    D01492 Bucumolol hydrochloride
    D02389 Primidolol
    D03729 Dexpropranolol hydrochloride
    D03759 Diacetolol hydrochloride
    D04190 Flestolol sulfate
    D06162 Tiprenolol hydrochloride
    D06176 Tolamolol
  DG01807 Phenylalkylamine derivative
    DG00329 Verapamil
      D02356 Verapamil
      D00619 Verapamil hydrochloride
    DG00330 Gallopamil
      D08009 Gallopamil
      D01969 Gallopamil hydrochloride
    DG00332 Fendiline
      D07185 Fendiline
      D07943 Fendiline hydrochloride
    DG00333 Bepridil
      D07520 Bepridil
      D00631 Bepridil hydrochloride
    D06129 Tiapamil hydrochloride
  D00298 Digoxin
  D01240 Deslanoside
  DG00191 Metildigoxin
    D09847 Metildigoxin
    D02587 Metildigoxin
  DG00208 Moracizine
    D05077 Moricizine
    D02087 Moricizine hydrochloride
  DG00331 Diltiazem
    D07845 Diltiazem
    D00616 Diltiazem hydrochloride
    D03830 Diltiazem malate
  D03732 Dexsotalol hydrochloride
DG03231 Antihypertensive
  DG01501 Angiotensin-converting enzyme inhibitor
    D00251 Captopril
    DG00335 Enalapril
      D07892 Enalapril
      D00621 Enalapril maleate
    DG00336 Lisinopril
      D08131 Lisinopril
      D00362 Lisinopril
    DG00337 Perindopril
      D03753 Perindopril
      D00624 Perindopril erbumine
      D11580 Perindopril arginine
    D00421 Ramipril
    DG00338 Quinapril
      D03752 Quinapril
      D00459 Quinapril hydrochloride
    DG00339 Benazepril
      D07499 Benazepril
      D00620 Benazepril hydrochloride
    DG00340 Cilazapril
      D07699 Cilazapril
      D01069 Cilazapril
    DG00341 Fosinopril
      D07992 Fosinopril
      D00622 Fosinopril sodium
    D00383 Trandolapril
    DG00342 Spirapril
      D08529 Spirapril
      D03765 Spirapril hydrochloride
    DG00343 Delapril
      D07781 Delapril
      D01667 Delapril hydrochloride
    DG00344 Moexipril
      D08225 Moexipril
      D00623 Moexipril hydrochloride
    DG00345 Temocapril
      D08566 Temocapril
      D01119 Temocapril hydrochloride
    DG00346 Zofenopril
      D08688 Zofenopril
      D03767 Zofenopril calcium
    DG00347 Imidapril
      D08068 Imidapril
      D01549 Imidapril hydrochloride
    D01900 Alacepril
    D03769 Enalaprilat
    D03077 Benazeprilat
    D03440 Ceronapril
    D03756 Indolapril hydrochloride
    D03758 Libenzapril
    D03760 Pentopril
    D03763 Pivopril
    D03772 Fosinoprilat
    D03773 Quinaprilat
    D03775 Spiraprilat
    D03776 Zofenoprilat arginine
    D06076 Teprotide
  DG01495 Angiotensin II receptor antagonist
    DG00348 Losartan
      D08146 Losartan
      D00357 Losartan potassium
    DG00349 Eprosartan
      D04040 Eprosartan
      D02082 Eprosartan mesylate
    D00400 Valsartan
    D00523 Irbesartan
    D06010 Tasosartan
    DG00350 Candesartan
      D00522 Candesartan
      D00626 Candesartan cilexetil
    D00627 Telmisartan
    DG01544 Olmesartan
      D05246 Olmesartan
      D01204 Olmesartan medoxomil
    DG00351 Azilsartan
      D08864 Azilsartan
      D08067 Azilsartan medoxomil
      D08865 Azilsartan kamedoxomil
    D10556 Fimasartan
    D01922 Pratosartan
    D04126 Saralasin acetate
    D04243 Forasartan
    D05801 Saprisartan potassium
  DG01923 Renin inhibitor
    D09038 Remikiren
    DG00352 Aliskiren
      D03208 Aliskiren
      D06412 Aliskiren fumarate
    D03738 Enalkiren
    D03741 Ditekiren
    D03743 Terlakiren
    D03745 Zankiren hydrochloride
  DG01749 Thiazide diuretic
    D00650 Bendroflumethiazide
    D00654 Hydroflumethiazide
    D00340 Hydrochlorothiazide
    DG00268 Chlorothiazide
      D00519 Chlorothiazide
      D03471 Chlorothiazide sodium
    D00657 Polythiazide
    D00658 Trichlormethiazide
    D02061 Cyclopenthiazide
    D00656 Methyclothiazide
    D01256 Cyclothiazide
    D07172 Mebutizide
    D01246 Benzylhydrochlorothiazide
    D00651 Benzthiazide
    D01241 Penflutizide
    D01247 Ethiazide
    D02453 Flumethiazide
    D02838 Althiazide
    D03189 Buthiazide
    D04033 Epithiazide
    D04976 Methalthiazide
  DG02992 Thiazide related diuretic
    D00461 Quinethazone
    D02460 Clopamide
    D00272 Chlorthalidone
    D01877 Mefruside
    D01822 Clofenamide
    D00431 Metolazone
    D01605 Meticrane
    D06341 Xipamide
    DG00269 Indapamide
      D00345 Indapamide
      D06401 Indapamide hydrate
    D01436 Clorexolone
    DG00270 Fenquizone
      D04161 Fenquizone
      D07955 Fenquizone potassium salt
    D01895 Tripamide
  DG01676 Aldosterone antagonist
    D00443 Spironolactone
    D01943 Canrenoate potassium
    D03363 Canrenone
    D01115 Eplerenone
    D10633 Finerenone
    D03917 Drospirenone
    D10892 Esaxerenone
    D03792 Dicirenone
    D05020 Mexrenoate potassium
    D05640 Prorenoate potassium
    D05912 Spiroxasone
  D00386 Triamterene
  DG01928 Dihydropyridine calcium channel blocker
    DG00322 Amlodipine
      D07450 Amlodipine
      D00615 Amlodipine besylate
      D02914 Amlodipine maleate
      D11881 Amlodipine benzoate
    D00319 Felodipine
    D00349 Isradipine
    DG00323 Nicardipine
      D08270 Nicardipine
      D00617 Nicardipine hydrochloride
    D00437 Nifedipine
    D00438 Nimodipine
    D00618 Nisoldipine
    D00629 Nitrendipine
    D04657 Lacidipine
    D01908 Nilvadipine
    DG00324 Manidipine
      D08155 Manidipine
      D01553 Manidipine hydrochloride
    DG00325 Barnidipine
      D07494 Barnidipine
      D01104 Barnidipine hydrochloride
    DG00326 Lercanidipine
      D08111 Lercanidipine
      D01849 Lercanidipine hydrochloride
    D01173 Cilnidipine
    DG00327 Benidipine
      D07509 Benidipine
      D02045 Benidipine hydrochloride
    D08892 Clevidipine
    D08941 Levamlodipine malate
    DG01382 Efonidipine
      D07886 Efonidipine
      D01604 Efonidipine hydrochloride ethanolate
    D01145 Azelnidipine
    D01151 Lemildipine
    D01562 Aranidipine
    D01933 Vatanidipine hydrochloride
    D03655 Darodipine
    D04193 Flordipine
    D06060 Teludipine hydrochloride
    D09789 Kirenidipine hydrochloride
  DG00331 Diltiazem
    D07845 Diltiazem
    D00616 Diltiazem hydrochloride
    D03830 Diltiazem malate
  DG00248 Methyldopa (levorotatory)
    D08205 Methyldopa
    D00405 Methyldopa
  DG00249 Clonidine
    D00281 Clonidine
    D00604 Clonidine hydrochloride
  DG01230 Guanabenz
    D04375 Guanabenz
    D00605 Guanabenz acetate
  DG00261 Hydralazine
    D08044 Hydralazine
    D01302 Hydralazine hydrochloride
    D04458 Hydralazine polistirex
  D00515 Nitroglycerin
  DG00263 Nitroprusside
    C07269 Nitroprusside
    D00614 Sodium nitroprusside
  DG00313 Metoprolol
    D02358 Metoprolol
    D00601 Metoprolol tartrate
    D00635 Metoprolol succinate
    D05011 Metoprolol fumarate
  D00235 Atenolol
  DG00315 Betaxolol
    D07526 Betaxolol
    D00598 Betaxolol hydrochloride
  DG00316 Bisoprolol
    D02342 Bisoprolol
    D00634 Bisoprolol fumarate
  DG00317 Celiprolol
    D07660 Celiprolol
    D01741 Celiprolol hydrochloride
  DG00319 Nebivolol
    D05127 Nebivolol
    D06622 Nebivolol hydrochloride
  D00513 Pindolol
  DG00305 Propranolol
    D08443 Propranolol
    D00483 Propranolol hydrochloride
  D00432 Nadolol
  DG00308 Carteolol
    D07624 Carteolol
    D00599 Carteolol hydrochloride
  DG03180 alpha1 and beta-Adrenergic receptor antagonist
    DG00320 Labetalol
      D08106 Labetalol
      D00600 Labetalol hydrochloride
    DG00321 Carvedilol
      D00255 Carvedilol
      D03415 Carvedilol phosphate
    D01369 Bevantolol hydrochloride
    DG01302 Amosulalol
      D07451 Amosulalol
      D01469 Amosulalol hydrochloride
    DG01303 Arotinolol
      D07465 Arotinolol
      D01830 Arotinolol hydrochloride
    D01691 Nipradilol
    D01444 Bunitrolol hydrochloride
  DG00253 Prazosin
    D08411 Prazosin
    D00609 Prazosin hydrochloride
  DG00256 Doxazosin
    D07874 Doxazosin
    D00608 Doxazosin mesylate
  DG00257 Urapidil
    D01333 Urapidil
    D08662 Urapidil hydrochloride
  DG00491 Terazosin
    D08569 Terazosin
    D00610 Terazosin hydrochloride
    D11585 Terazosin hydrochloride anhydrous
  DG01316 Bunazosin
    D07550 Bunazosin
    D01887 Bunazosin hydrochloride
  DG00280 Phentolamine
    D08362 Phentolamine
    D00509 Phentolamine mesylate
  D10276 Captopril and hydrochlorothiazide
  D10277 Enalapril maleate and hydrochlorothiazide
  D10268 Hydrochlorothiazide and lisinopril
  D10278 Quinapril hydrochloride and hydrochlorothiazide
  D10279 Benazepril hydrochloride and hydrochlorothiazide
  D10280 Fosinopril and hydrochlorothiazide
  D10281 Moexipril hydrochloride and hydrochlorothiazide
  D11581 Perindopril and amlodipine
  D10282 Trandolapril and verapamil hydrochloride
  D07895 Losartan potassium and hydrochlorothiazide
  D10283 Eprosartan mesylate and hydrochlorothiazide
  D09197 Valsartan and hydrochlorothiazide
  D10249 Irbesartan and hydrochlorothiazide
  D10480 Irbesartan and trichlormethiazide
  D09196 Candesartan cilexetil and hydrochlorothiazide
  D09219 Telmisartan and hydrochlorothiazide
  D10284 Olmesartan medoxomil and hydrochlorothiazide
  D10589 Azilsartan medoxomil and chlorthalidone
  D09745 Valsartan and amlodipine besilate
  D10285 Amlodipine besylate and olmesartan medoxomil
  D09743 Telmisartan and amlodipine besilate
  D10243 Irbesartan and amlodipine besilate
  D07569 Candesartan cilexetil and anmlodipine besylate
  D09594 Olmesartan medoxomil and azelnidipine
  D10524 Azilsartan and amlodipine besilate
  D10525 Valsartan and cilnidipine
  D10286 Amlodipine, valsartan and hydrochlorothiazide
  D10287 Aliskiren hemifumarate and valsartan
  D10288 Olmesartan medoxomil, amlodipine besylate and hydrochlorothiazide
  D10226 Sacubitril valsartan sodium hydrate
  D11388 Nebivolol and valsartan
  D10805 Telmisartan, amlodipine and hydrochlorothiazide
DG02046 Hydrazinophthalazine derivative
  DG00260 Dihydralazine
    D07170 Dihydralazine
    D07830 Dihydralazine sulfate
  DG00261 Hydralazine
    D08044 Hydralazine
    D01302 Hydralazine hydrochloride
    D04458 Hydralazine polistirex
  DG00262 Endralazine
    D08254 Endralazine
    D03994 Endralazine mesylate
  D01804 Cadralazine
  DG01944 Todralazine
    D08613 Todralazine
    D01951 Todralazine hydrochloride
    D05034 Todralazine hydrochloride hydrate
  D01997 Budralazine
DG01690 Sulfonamide diuretic
  DG01749 Thiazide diuretic
    D00650 Bendroflumethiazide
    D00654 Hydroflumethiazide
    D00340 Hydrochlorothiazide
    DG00268 Chlorothiazide
      D00519 Chlorothiazide
      D03471 Chlorothiazide sodium
    D00657 Polythiazide
    D00658 Trichlormethiazide
    D02061 Cyclopenthiazide
    D00656 Methyclothiazide
    D01256 Cyclothiazide
    D07172 Mebutizide
    D01246 Benzylhydrochlorothiazide
    D00651 Benzthiazide
    D01241 Penflutizide
    D01247 Ethiazide
    D02453 Flumethiazide
    D02838 Althiazide
    D03189 Buthiazide
    D04033 Epithiazide
    D04976 Methalthiazide
  DG02992 Thiazide related diuretic
    D00461 Quinethazone
    D02460 Clopamide
    D00272 Chlorthalidone
    D01877 Mefruside
    D01822 Clofenamide
    D00431 Metolazone
    D01605 Meticrane
    D06341 Xipamide
    DG00269 Indapamide
      D00345 Indapamide
      D06401 Indapamide hydrate
    D01436 Clorexolone
    DG00270 Fenquizone
      D04161 Fenquizone
      D07955 Fenquizone potassium salt
    D01895 Tripamide
  DG01747 Furosemide type diuretic
    DG00272 Furosemide
      D00331 Furosemide
      D07999 Sodium furosemide
      D08001 Furosemide diolamine
    DG00273 Torasemide
      D00382 Torsemide
      D08619 Torasemide sodium
    D01323 Azosemide
  DG01746 Piretanide type diuretic
    D00247 Bumetanide
    D01634 Piretanide
  D02478 Disulfamide
DG01748 Loop diuretic
  DG01747 Furosemide type diuretic
    DG00272 Furosemide
      D00331 Furosemide
      D07999 Sodium furosemide
      D08001 Furosemide diolamine
    DG00273 Torasemide
      D00382 Torsemide
      D08619 Torasemide sodium
    D01323 Azosemide
  DG01746 Piretanide type diuretic
    D00247 Bumetanide
    D01634 Piretanide
  DG00274 Etacrynic acid
    D00313 Ethacrynic acid
    D04079 Ethacrynate sodium
  D02386 Ticrynafen
  D05093 Muzolimine
  D04111 Etozolin
  D04520 Indacrinone
  D05323 Ozolinone
  D09772 Alilusem potassium
DG01885 Potassium-sparing diuretic
  D00443 Spironolactone
  D01943 Canrenoate potassium
  D03363 Canrenone
  D01115 Eplerenone
  D10633 Finerenone
  DG00275 Amiloride
    D07447 Amiloride
    D00649 Amiloride hydrochloride
  D00386 Triamterene
  D05640 Prorenoate potassium
  D05912 Spiroxasone
DG01506 Arginine vasopressin receptor 2 (AVPR2) antagonist
  DG03074 Tolvaptan
    D01213 Tolvaptan
    D11659 Tolvaptan sodium phosphate
  DG00276 Conivaptan
    D07748 Conivaptan
    D01236 Conivaptan hydrochloride
  D01855 Mozavaptane hydrochloride
  D04752 Lixivaptan
DG01534 Carbonic anhydrase inhibitor
  DG01134 Acetazolamide
    D00218 Acetazolamide
    D01196 Acetazolamide sodium
  D00518 Dichlorphenamide
  DG01135 Dorzolamide
    D07871 Dorzolamide
    D00653 Dorzolamide hydrochloride
  D00652 Brinzolamide
  D00655 Methazolamide
  D01822 Clofenamide
  D02441 Ethoxzolamide
  D03845 Sezolamide hydrochloride
DG01503 Xanthine dehydrogenase inhibitor
  DG00779 Allopurinol
    D00224 Allopurinol
    D07564 Allopurinol sodium
  DG02878 Febuxostat
    D01206 Febuxostat
    D11081 Febuxostat hydrate
  D09786 Topiroxostat
  D02365 Oxypurinol
DG03006 Guanylate cyclase activator
  D11051 Vericiguat
  D09572 Riociguat
  DG03381 Nurandociguat
    D13309 Nurandociguat
    D13310 Nurandociguat hydrochloride
  D07577 Cinaciguat
  D11274 Praliciguat
  D11475 Olinciguat
  D12516 Zagociguat
  D13034 Avenciguat
DG03055 Vinca alkaloid, vasodilator
  DG00286 Vincamine
    D08677 Vincamine
    D08678 Vincamine hydrochloride
  D08676 Vinburnine
  DG02931 Brovincamine
    D07545 Brovincamine
    D01656 Brovincamine fumarate
DG03345 Neprilysin inhibitor
  D10225 Sacubitril
  D01070 Candoxatril
  D01970 Omapatrilat
  D03349 Candoxatrilat
  D03929 Ecadotril
  D08464 Racecadotril

Blood modifier agent:
DG01950 Antithrombotic agent
  DG01708 Coumarin anticoagulant
    DG01759 Dicumarol type coumarin derivative
      D03798 Dicumarol
      D05457 Phenprocoumon
      D07064 Acenocoumarol
      D07131 Ethyl biscoumacetate
      D07137 Tioclomarol
      D09807 Difethiarol
    DG01761 Phenindion type coumarin derivative
      D08354 Phenindione
      D07135 Clorindione
      D07136 Diphenadione
      D07969 Fluindione
      D03164 Bromindione
      D07457 Anisindione
    DG01760 Warfarin and analog
      DG00149 Warfarin
        D08682 Warfarin
        D00564 Warfarin sodium
        D01280 Warfarin potassium
      DG01390 Tecarfarin
        D09676 Tecarfarin
        D09677 Tecarfarin sodium
    DG00154 Cloricromen
      D07139 Cloricromen
      D07736 Cloricromen hydrohloride
  DG01709 Heparin anticoagulant
    DG00150 Heparin
      D07510 Adomiparin
      D02112 Heparin sodium
      D04427 Heparin calcium
      D03674 Enoxaparin sodium
      D04977 Parnaparin sodium
      D02980 Adomiparin sodium
      D03337 Reviparin sodium
      D03353 Dalteparin sodium
      D03673 Deligoparin sodium
      D06398 Tinzaparin sodium
    DG03285 Antithrombin
      D06571 Antithrombin III human
      D08795 Human antithrombin III, freeze-dried concentrated
      D08858 Antithrombin alfa
      D10684 Antithrombin gamma
    D03644 Danaparoid sodium
    D08547 Sulodexide
    D04799 Heparinoid
    D08536 Suleparoid
  DG01712 Antiplatelet agent
    DG01808 Thienopyridine
      DG00155 Clopidogrel
        D07729 Clopidogrel
        D00769 Clopidogrel bisulfate
        D10823 Clopidogrel hydrochloride
        D10824 Clopidogrel besilate
      DG00156 Ticlopidine
        D08594 Ticlopidine
        D01028 Ticlopidine hydrochloride
      D05597 Prasugrel hydrochloride
    DG01516 Thromboxane A2 synthase inhibitor
      D01220 Trapidil
      DG01256 Ozagrel
        D08327 Ozagrel
        D01683 Ozagrel hydrochloride hydrate
        D01684 Ozagrel sodium
      D03661 Dazmegrel
      D03663 Dazoxiben hydrochloride
      D04276 Furegrelate sodium
      D05502 Pirmagrel
      D05727 Ridogrel
    D07138 Ditazole
    DG00154 Cloricromen
      D07139 Cloricromen
      D07736 Cloricromen hydrohloride
    D07140 Picotamide
    DG00015 Acetylsalicylic acid
      D00109 Aspirin
      D05181 Aspirin aluminum
      D07579 Aspirin calcium salt
      D07580 Aspirin DL-lysine
      D07581 Aspirin magnesium salt
      D07582 Aspirin sodium
      D12595 Aspirin trelamine
      D12596 Aspirin trelamine hydrochloride
    D00302 Dipyridamole
    D03385 Carbaspirin calcium
    DG00157 Epoprostenol
      D00106 Epoprostenol
      D01337 Epoprostenol sodium
    D07141 Indobufen
    DG00158 Iloprost
      D02721 Iloprost
      D08065 Iloprost tromethamine
    D02778 Abciximab
    D07421 Aloxiprin
    D06888 Eptifibatide
    DG00159 Tirofiban
      D08607 Tirofiban
      D01029 Tirofiban hydrochloride
    D07142 Triflusal
    DG00160 Beraprost
      D02720 Beraprost
      D01551 Beraprost sodium
    DG00161 Treprostinil
      D06213 Treprostinil
      D08628 Treprostinil monosodium salt
      D10430 Treprostinil diolamine
      D12005 Treprostinil palmitil
      D12629 Treprostinil phosphate
    D01896 Cilostazol
    D09017 Ticagrelor
    DG01294 Cangrelor
      D03359 Cangrelor
      D03361 Cangrelor tetrasodium
    DG01349 Vorapaxar
      D09765 Vorapaxar
      D09766 Vorapaxar sulfate
    D09994 Selexipag
    D11160 Caplacizumab
    D01810 Nicorandil
    DG01271 Limaprost
      D02722 Limaprost
      D02860 Limaprost alfadex
    DG01333 Sarpogrelate
      D08508 Sarpogrelate
      D01624 Sarpogrelate hydrochloride
    D01892 Icosapent ethyl
  DG01707 Fibrinolytic
    DG01664 Tissue plasminogen activator (t-PA)
      D02837 Alteplase
      D02947 Anistreplase
      D05721 Reteplase
      D06070 Tenecteplase
      D05412 Monteplase
      D03695 Desmoteplase
      D04665 Lanoteplase
      D05410 Pamiteplase
      D08256 Nateplase
      D08609 Tisokinase
      D09814 Silteplase
      D09823 Duteplase
    DG01701 Urokinase-type plasminogen activator
      DG00162 Urokinase
        D03341 Urokinase
        D06270 Urokinase alfa
      D09206 Saruplase
      DG01700 Nasaruplase
        D03324 Nasaruplase (cell culture)
        D05123 Nasaruplase beta
    D06879 Streptokinase
    D07422 Fibrinolysin (human)
    D03157 Brinolase
    D02938 Ancrod
    D03918 Drotrecogin alfa (activated)
    D06142 Tifacogin
  DG01511 Thrombin inhibitor
    D03692 Desirudin
    D06880 Lepirudin
    DG00163 Argatroban
      C04931 Argatroban
      D00181 Argatroban
    D07143 Melagatran
    D01981 Ximelagatran
    DG02963 Bivalirudin
      D03136 Bivalirudin
      D11280 Bivalirudin trifluoroacetate
    DG00164 Dabigatran
      D09707 Dabigatran
      D07144 Dabigatran etexilate
      D07082 Dabigatran etexilate mesylate
    D03722 Efegatran sulfate
    D03728 Napsagatran
  DG01662 Factor Xa inhibitor
    D07086 Rivaroxaban
    D03213 Apixaban
    DG01398 Edoxaban
      D09710 Edoxaban
      D09546 Edoxaban tosilate hydrate
      D11568 Edoxaban tosylate
    D08873 Betrixaban
    D01844 Fondaparinux sodium
    D11029 Andexanet alfa
    D04029 Razaxaban hydrochloride
    D04183 Fidexaban
    D06142 Tifacogin
    D08913 Eribaxaban
    D09817 Darexaban maleate
    D09923 Letaxaban
    D10471 Idraparinux sodium
  DG03320 Direct oral anticoagulant (DOAC)
    DG00164 Dabigatran
      D09707 Dabigatran
      D07144 Dabigatran etexilate
      D07082 Dabigatran etexilate mesylate
    D07086 Rivaroxaban
    D03213 Apixaban
    DG01398 Edoxaban
      D09710 Edoxaban
      D09546 Edoxaban tosilate hydrate
      D11568 Edoxaban tosylate
  D03352 Batroxobin
  DG01400 Gabexate
    D08004 Gabexate
    D01672 Gabexate mesilate
  DG01896 Nafamostat
    D08240 Nafamostat
    D01670 Nafamostat mesylate
  D06410 Thrombomodulin alfa
  D12446 Anpocogin
DG01809 P2Y12 receptor antagonist
  DG01808 Thienopyridine
    DG00155 Clopidogrel
      D07729 Clopidogrel
      D00769 Clopidogrel bisulfate
      D10823 Clopidogrel hydrochloride
      D10824 Clopidogrel besilate
    DG00156 Ticlopidine
      D08594 Ticlopidine
      D01028 Ticlopidine hydrochloride
    D05597 Prasugrel hydrochloride
  D09017 Ticagrelor
  DG01294 Cangrelor
    D03359 Cangrelor
    D03361 Cangrelor tetrasodium
  DG01295 Elinogrel
    D09607 Elinogrel
    D09608 Elinogrel potassium
  D08983 Regrelor disodium
  D12979 Sumecigrel
DG01811 Fibrinogen receptor antagonist
  D02778 Abciximab
  D06888 Eptifibatide
  DG00159 Tirofiban
    D08607 Tirofiban
    D01029 Tirofiban hydrochloride
  DG01420 Lamifiban
    D04659 Lamifiban
    D04660 Lamifiban hydrochloride
  D03971 Elarofiban
  D04785 Lotrafiban hydrochloride
  D05267 Orbofiban acetate
  D05772 Roxifiban acetate
  D05834 Sibrafiban
  D06335 Xemilofiban hydrochloride
DG01694 Iron preparation
  D08016 Ferrous sulfate glycine
  D01194 Ferrous fumarate
  D02394 Ferrous gluconate
  D08015 Ferrous succinate
  DG00174 Ferrous sulfate
    D01725 Ferrous sulfate
    D04172 Ferrous sulfate, dried
  D03275 Sodium ferrous citrate
  D04616 Iron sucrose
  D07145 Sodium feredetate
  D07424 Dextriferron
  D04945 Chondroitin sulfate and iron colloid
  D10833 Ferric maltol
  DG01859 Ferric citrate
    D09993 Ferric citrate hydrate
    D10705 Ferric citrate
  D04946 Ferric pyrophosphate, soluble
  D11808 Ferric derisomaltose
  D03295 Cideferron
  D04615 Iron sorbitex
  D09858 Ferrous orotate
  D09859 Iron polymalether
DG02016 Hemostatics
  DG02012 Antifibrinolytic
    DG01540 Plasmin inhibitor
      D00160 Aminocaproic acid
      D01136 Tranexamic acid
      D07568 Aminomethylbenzoic acid
    DG01990 Serine protease inhibitor
      DG00165 Camostat
        D07606 Camostat
        D01766 Camostat mesilate
      DG01896 Nafamostat
        D08240 Nafamostat
        D01670 Nafamostat mesylate
      D11100 Sepimostat mesilate
    D02971 Aprotinin
  DG02014 Blood coagulation accelerant
    DG02013 Blood coagulation factor
      DG00167 Human fibrinogen
        C00393 Fibrinogen
        D08792 Freeze-dried human fibrinogen
      DG00170 Blood coagulation factor VIII
        D08798 Freeze-dried human blood-coagulation factor VIII
        D05401 Octocog alfa
        D05409 Rurioctocog alfa
        D08232 Moroctocog alfa
        D10227 Turoctocog alfa
        D10539 Efraloctocog alfa
        D10758 Turoctocog alfa pegol
        D10759 Damoctocog alfa pegol
        D10760 Rurioctocog alfa pegol
        D10771 Octocog beta
        D10818 Lonoctocog alfa
        D10830 Efmoroctocog alfa
        D10831 Susoctocog alfa
        D10842 Simoctocog alfa
        D12441 Efanesoctocog alfa
      DG00171 Blood coagulation factor IX
        D08797 Freeze-dried human blood-coagulation factor IX
        D08794 Human blood-coagulation factor IX complex, dried
        D05201 Nonacog alfa
        D10401 Trenonacog alfa
        D10538 Nonacog gamma
        D10757 Nonacog beta pegol
        D10770 Albutrepenonacog alfa
      D10522 Eftrenonacog alfa
      DG00172 Blood coagulation factor VII
        D00172 Eptacog alfa
        D10139 Vatreptacog alfa (activated)
      D08802 Human blood-coagulation factor XIII fraction, dried
      D08681 Vonicog alfa
      D10532 Catridecacog
      D12434 Valoctocogene roxaparvovec
      D12500 Etranacogene dezaparvovec
      D12908 Fidanacogene elaparvovec
    DG01603 Vitamin K
      D00148 Phytonadione
      DG00166 Menadione
        D02335 Menadione
        D08177 Menadione sodium bisulfite
      D00100 Menatetrenone
      DG01602 Menadiol
        D08175 Menadiol
        D04908 Menadiol sodium diphosphate
        D08176 Menadiol sodium sulfate
    DG00169 Thrombin
      D00090 Thrombin
      D09016 Thrombin alfa
    D03331 Hemocoagulase
  D01282 Ethamsylate
  DG00173 Carbazochrome
    D01864 Carbazochrome
    D01525 Carbazochrome sodium sulfonate hydrate
  D02276 Ethanolamine oleate
  D01993 Polidocanol
  D03272 Adrenochrome monoaminoguanidine mesilate hydrate

Neuropsychiatric agent:
DG01730 Non-selective monoamine reuptake inhibitor
  DG00927 Desipramine
    D07791 Desipramine
    D00812 Desipramine hydrochloride
  DG00928 Imipramine
    D08070 Imipramine
    D00815 Imipramine hydrochloride
    D08071 Imipramine pamoate
  DG00929 Clomipramine
    D07727 Clomipramine
    D00811 Clomipramine hydrochloride
  DG00930 Opipramol
    D08297 Opipramol
    D01477 Opipramol hydrochloride
  DG00931 Trimipramine
    D00394 Trimipramine
    D02408 Trimipramine maleate
  DG00932 Lofepramine
    D08140 Lofepramine
    D01285 Lofepramine hydrochloride
  DG00933 Dibenzepin
    D07812 Dibenzepin
    D01314 Dibenzepin hydrochloride
  DG00934 Amitriptyline
    D07448 Amitriptyline
    D00809 Amitriptyline hydrochloride
  DG00935 Nortriptyline
    D08288 Nortriptyline
    D00816 Nortriptyline hydrochloride
  DG00936 Protriptyline
    D08447 Protriptyline
    D00484 Protriptyline hydrochloride
  DG00937 Doxepin
    D07875 Doxepin
    D00814 Doxepin hydrochloride
  D04605 Iprindole
  DG00938 Melitracen
    D08171 Melitracen
    D01110 Melitracen hydrochloride
  DG00939 Butriptyline
    D07601 Butriptyline
    D03199 Butriptyline hydrochloride
  DG00940 Dosulepin
    D07872 Dosulepin
    D01546 Dothiepin hydrochloride
  D00228 Amoxapine
  D02565 Dimetacrine
  D07335 Amineptine
  DG00941 Maprotiline
    D02566 Maprotiline
    D00818 Maprotiline hydrochloride
  D07336 Quinupramine
DG01659 Selective serotonin reuptake inhibitor (SSRI)
  D06367 Zimeldine hydrochloride
  DG00942 Fluoxetine
    D00326 Fluoxetine
    D00823 Fluoxetine hydrochloride
  DG00943 Citalopram
    D07704 Citalopram
    D00822 Citalopram hydrobromide
    D07705 Citalopram hydrochloride
  DG00944 Paroxetine
    D02362 Paroxetine
    D02260 Paroxetine hydrochloride hemihydrate
    D05374 Paroxetine hydrochloride
    D05375 Paroxetine mesylate
  DG00945 Sertraline
    D02360 Sertraline
    D00825 Sertraline hydrochloride
  D02787 Alaproclate
  DG00946 Fluvoxamine
    D07984 Fluvoxamine
    D00824 Fluvoxamine maleate
  D04105 Etoperidone hydrochloride
  DG00947 Escitalopram
    D07913 Escitalopram
    D02567 Escitalopram oxalate
  D03649 Dapoxetine hydrochloride
  D05491 Pirandamine hydrochloride
DG01728 Tricyclic antidepressant
  DG00927 Desipramine
    D07791 Desipramine
    D00812 Desipramine hydrochloride
  DG00928 Imipramine
    D08070 Imipramine
    D00815 Imipramine hydrochloride
    D08071 Imipramine pamoate
  DG00929 Clomipramine
    D07727 Clomipramine
    D00811 Clomipramine hydrochloride
  DG00930 Opipramol
    D08297 Opipramol
    D01477 Opipramol hydrochloride
  DG00931 Trimipramine
    D00394 Trimipramine
    D02408 Trimipramine maleate
  DG00932 Lofepramine
    D08140 Lofepramine
    D01285 Lofepramine hydrochloride
  DG00933 Dibenzepin
    D07812 Dibenzepin
    D01314 Dibenzepin hydrochloride
  DG00934 Amitriptyline
    D07448 Amitriptyline
    D00809 Amitriptyline hydrochloride
  DG00935 Nortriptyline
    D08288 Nortriptyline
    D00816 Nortriptyline hydrochloride
  DG00936 Protriptyline
    D08447 Protriptyline
    D00484 Protriptyline hydrochloride
  DG00937 Doxepin
    D07875 Doxepin
    D00814 Doxepin hydrochloride
  D04605 Iprindole
  DG00938 Melitracen
    D08171 Melitracen
    D01110 Melitracen hydrochloride
  DG00939 Butriptyline
    D07601 Butriptyline
    D03199 Butriptyline hydrochloride
  DG00940 Dosulepin
    D07872 Dosulepin
    D01546 Dothiepin hydrochloride
  D00228 Amoxapine
  D02565 Dimetacrine
  D07335 Amineptine
  D07336 Quinupramine
  DG01542 Imipraminoxide
    D07334 Imipraminoxide
    D08072 Imipraminoxide hydrochloride
  D02704 Tampramine fumarate
  D03038 Azipramine hydrochloride
  D03491 Cidoxepin hydrochloride
  D04556 Intriptyline hydrochloride
  D04652 Ketipramine fumarate
  D05231 Octriptyline phosphate
DG01729 Tetracyclic antidepressant
  DG00941 Maprotiline
    D02566 Maprotiline
    D00818 Maprotiline hydrochloride
  DG00951 Mianserin
    D08216 Mianserin
    D01358 Mianserin hydrochloride
  DG02838 Mirtazapine
    D00563 Mirtazapine
    D11056 Mirtazapine hydrate
  DG01231 Setiptiline
    D08511 Setiptiline
    D02034 Setiptiline maleate
  D02972 Aptazapine maleate
  D03071 Beloxepin
  D05284 Oxaprotiline hydrochloride
DG03077 Noradrenergic and specific serotonergic antidepressant (NaSSA)
  D08216 Mianserin
  DG02838 Mirtazapine
    D00563 Mirtazapine
    D11056 Mirtazapine hydrate
  DG01231 Setiptiline
    D08511 Setiptiline
    D02034 Setiptiline maleate
  D02972 Aptazapine maleate
  D04055 Esmirtazapine maleate
DG03085 Selective norepinephrine reuptake inhibitor (NRI)
  D05200 Nomifensine maleate
  DG00956 Viloxazine
    D08673 Viloxazine
    D02572 Viloxazine hydrochloride
  DG00961 Reboxetine
    D08472 Reboxetine
    D02573 Reboxetine mesylate
  DG00967 Dexamfetamine
    D03740 Dextroamphetamine
    D02078 Dextroamphetamine sulfate
  DG00970 Atomoxetine
    D07473 Atomoxetine
    D02574 Atomoxetine hydrochloride
  DG00258 Guanethidine
    D08030 Guanethidine
    D02237 Guanethidine sulfate
    D04382 Guanethidine monosulfate
  DG01537 Phendimetrazine
    D08347 Phendimetrazine
    D02080 Phendimetrazine tartrate
    D08348 Phendimetrazine hydrochloride
  DG01309 Esreboxetine
    D09340 Esreboxetine
    D09341 Esreboxetine succinate
  DG01310 Edivoxetine
    D09890 Edivoxetine
    D09891 Edivoxetine hydrochloride
  D02704 Tampramine fumarate
  D04473 Hydroxyamphetamine hydrobromide
  D04781 Lortalamine
  D05120 Napitane mesylate
  D05173 Nisoxetine
  D05284 Oxaprotiline hydrochloride
  D05997 Talopram hydrochloride
  D06004 Tandamine hydrochloride
DG03056 Serotonin antagonist and reuptake inhibitor (SARI)
  DG00952 Trazodone
    D08626 Trazodone
    D00820 Trazodone hydrochloride
DG03059 Noradrenalin and dopamine reuptake inhibitor (NDRI)
  DG00957 Bupropion
    D07591 Bupropion
    D00817 Bupropion hydrochloride
    D07938 Bupropion hydrobromide
  DG02989 Sorliamfetol
    D11315 Solriamfetol
    D11328 Solriamfetol hydrochloride
  DG01858 Centanafadine
    D10697 Centanafadine
    D10698 Centanafadine hydrochloride
  DG01989 Dasotraline
    D10700 Dasotraline
    D10870 Dasotraline hydrochloride
  D05663 Pyrovalerone hydrochloride
  D05692 Radafaxine hydrochloride
DG01658 Serotonin and norepinephrine reuptake inhibitor (SNRI)
  DG00959 Venlafaxine
    D08670 Venlafaxine
    D00821 Venlafaxine hydrochloride
    D12403 Venlafaxine besylate monohydrate
  DG00960 Milnacipran
    D08222 Milnacipran
    D01107 Milnacipran hydrochloride
  DG00962 Duloxetine
    D07880 Duloxetine
    D01179 Duloxetine hydrochloride
  DG00963 Desvenlafaxine
    D07793 Desvenlafaxine
    D02570 Desvenlafaxine succinate
    D11619 Desvenlafaxine succinate anhydrous
DG01568 MAO inhibitor
  DG01512 Monoamine oxidase B inhibitor
    DG00864 Selegiline
      D03731 Selegiline
      D00785 Selegiline hydrochloride
    DG00865 Rasagiline
      D08469 Rasagiline
      D02562 Rasagiline mesylate
      D10829 Rasagiline tartrate
    DG01260 Safinamide
      D10158 Safinamide
      D10191 Safinamide mesylate
    DG01259 Lazabemide
      D04681 Lazabemide
      D01097 Lazabemide hydrochloride
    D03733 Mofegiline hydrochloride
    D05033 Milacemide hydrochloride
  DG01519 Non-selective monoamine oxidase inhibitor
    D02580 Isocarboxazid
    D07337 Nialamide
    DG00948 Phenelzine
      D08349 Phenelzine
      D00505 Phenelzine sulfate
    DG00949 Tranylcypromine
      D08625 Tranylcypromine
      D00826 Tranylcypromine sulfate
    DG00950 Iproniazide
      D02579 Iproniazid
      D08085 Iproniazid phosphate
    D07338 Iproclozide
    DG00264 Pargyline
      D08453 Pargyline
      D02564 Pargyline hydrochloride
    DG00642 Isoniazid
      D00346 Isoniazid
      D01501 Isoniazid calcium pyruvinate
      D02002 Isoniazid sodium methanesulfonate hydrate
      D09773 Isoniazid glucuronate sodium
    D01888 Safrazine hydrochloride
    D03239 Ladostigil tartrate
    D03409 Caroxazone
    D04092 Etryptamine acetate
  DG01558 Monoamine oxidase A inhibitor
    D02561 Moclobemide
    D02559 Toloxatone
    DG00954 Minaprine
      D05039 Minaprine
      D05040 Minaprine hydrochloride
    DG01277 Pirlindole
      D08392 Pirlindole
      D08393 Pirlindole hydrochloride
    D02560 Brofaromine
    D02563 Befloxatone
    D02581 Cimoxatone
    D03248 Clorgiline
DG01483 5-HT1A-receptor agonist
  DG01520 Cinitapride
    D07700 Cinitapride
    D07701 Cinitapride tartrate
  DG00453 Lisuride
    D08132 Lisuride
    D01462 Lisuride maleate
  D02577 Flibanserin
  DG00835 Methysergide
    D02357 Methysergide
    D00681 Methysergide maleate
  DG00837 Naratriptan
    D08255 Naratriptan
    D00674 Naratriptan hydrochloride
  D04820 Lurasidone hydrochloride
  DG03365 Brexpiprazole
    D10309 Brexpiprazole
    D13183 Brexpiprazole fumarate hydrate
  DG00913 Buspirone
    D07593 Buspirone
    D00702 Buspirone hydrochloride
  D04314 Gepirone hydrochloride
  DG00965 Vortioxetine
    D10184 Vortioxetine
    D10185 Vortioxetine hydrobromide
    D12544 Vortioxetine hemihydrobromide
  DG01306 Tandospirone
    D08561 Tandospirone
    D01992 Tandospirone citrate
  DG01279 Naluzotan
    D09358 Naluzotan
    D09359 Naluzotan hydrochloride
  DG01304 Bifeprunox
    D06566 Bifeprunox
    D06567 Bifeprunox mesylate
  DG01324 Pardoprunox
    D09397 Pardoprunox
    D09366 Pardoprunox hydrochloride
  D02568 Flesinoxan
  D02569 Sunepitron hydrochloride
  D02576 Eptapirone
  D02767 Adatanserin hydrochloride
  D03121 Binospirone mesylate
  D04533 Indorenate hydrochloride
  D04611 Ipsapirone hydrochloride
  D05804 Sarizotan hydrochloride
DG01835 Benzodiazepine sedative-hypnotics
  DG00919 Flurazepam
    D00329 Flurazepam
    D00695 Flurazepam hydrochloride
    D01408 Flurazepam hydrochloride
  D00531 Nitrazepam
  D01230 Flunitrazepam
  D00311 Estazolam
  D00387 Triazolam
  D01657 Lormetazepam
  D00370 Temazepam
  DG00920 Midazolam
    D00550 Midazolam
    D00696 Midazolam hydrochloride
    D05028 Midazolam maleate
  D01744 Brotizolam
  D00457 Quazepam
  DG00921 Loprazolam
    D07326 Loprazolam
    D08145 Loprazolam mesilate
  D07327 Doxefazepam
  D07328 Cinolazepam
  D01593 Nimetazepam
  D13231 Dimdazenil
  D00293 Diazepam
  D03083 Bentazepam
  D01316 Mexazolam
  D01286 Flutazolam
  D01758 Haloxazolam
  DG01307 Rilmazafone
    D08481 Rilmazafone
    D01564 Rilmazafone hydrochloride hydrate
  D07714 Climazolam
  D02600 Demoxepam
  D03631 Cyprazepam
  D04248 Fosazepam
  D05710 Reclazepam
DG01836 Non-benzodiazepine sedative-hypnotics
  D01372 Zopiclone
  DG00922 Zolpidem
    D08690 Zolpidem
    D00706 Zolpidem tartrate
  D00530 Zaleplon
  D02624 Eszopiclone
  D02616 Pagoclone
  D05378 Pazinaclone
  D02833 Alpidem
  D02640 Indiplon
  D05975 Suproclone
  D08840 Adipiplon
DG01837 Barbiturate sedative-hypnotics
  DG00915 Pentobarbital
    D00499 Pentobarbital
    D00500 Pentobarbital sodium
    D02253 Pentobarbital calcium
  DG00916 Amobarbital
    D00555 Amobarbital
    D02252 Amobarbital sodium
  D02618 Butobarbital
  D01740 Barbital
  D00698 Aprobarbital
  DG00917 Secobarbital
    D00430 Secobarbital
    D01310 Secobarbital sodium
  D06887 Talbutal
  D07321 Vinylbital
  D07322 Vinbarbital
  DG00918 Cyclobarbital
    D07323 Cyclobarbital
    D07757 Cyclobarbital calcium
  DG00789 Methohexital
    D04985 Methohexital
    D00712 Methohexital sodium
  D01071 Hexobarbital
  DG00790 Thiopental
    C07521 Thiopental
    D00714 Thiopental sodium
  D02817 Allobarbital
  D07324 Proxibarbal
  D00700 Mephobarbital
  DG01377 Thiamylal
    D06106 Thiamylal
    D00713 Thiamylal sodium
  DG01308 Butabarbital
    D03180 Butabarbital
    D00699 Butabarbital sodium
  D03182 Butalbital
DG01589 Melatonin receptor agonist
  D08170 Melatonin
  D02689 Ramelteon
  D09388 Tasimelteon
DG03225 Orexin receptor antagonist
  D10082 Suvorexant
  D11022 Lemborexant
  DG03119 Daridorexant
    D11886 Daridorexant
    D11887 Daridorexant hydrochloride
  D12611 Vornorexant hydrate
  D09964 Almorexant
  D10345 Filorexant
  D11269 Seltorexant
DG03202 Hypnotic
  D01372 Zopiclone
  DG00922 Zolpidem
    D08690 Zolpidem
    D00706 Zolpidem tartrate
  D00530 Zaleplon
  D02624 Eszopiclone
  DG00919 Flurazepam
    D00329 Flurazepam
    D00695 Flurazepam hydrochloride
    D01408 Flurazepam hydrochloride
  D00531 Nitrazepam
  D01230 Flunitrazepam
  D00311 Estazolam
  D00387 Triazolam
  D01657 Lormetazepam
  D00370 Temazepam
  D01744 Brotizolam
  D00457 Quazepam
  D01514 Etizolam
  D01758 Haloxazolam
  DG01307 Rilmazafone
    D08481 Rilmazafone
    D01564 Rilmazafone hydrochloride hydrate
  D02689 Ramelteon
  D10082 Suvorexant
  D11022 Lemborexant
DG01567 GABA-A receptor agonist
  D01071 Hexobarbital
  DG00790 Thiopental
    C07521 Thiopental
    D00714 Thiopental sodium
  DG00797 Propofol
    D00549 Propofol
    D04257 Fospropofol disodium
  D00700 Mephobarbital
  DG00845 Phenobarbital
    D00506 Phenobarbital
    D00701 Phenobarbital sodium
    D08356 Phenobarbital diethylamine
  D00280 Clonazepam
  D00058 gamma-Aminobutyric acid
  D00293 Diazepam
  DG00908 Chlordiazepoxide
    D00267 Chlordiazepoxide
    D00693 Chlordiazepoxide hydrochloride
  DG00909 Medazepam
    D01292 Medazepam
    D04882 Medazepam hydrochloride
  D00365 Lorazepam
  D01245 Bromazepam
  D01253 Clobazam
  D00470 Prazepam
  D00225 Alprazolam
  D08283 Nordazepam
  D01354 Fludiazepam
  D01293 Ethyl loflazepate
  D01514 Etizolam
  D01328 Clotiazepam
  D01268 Cloxazolam
  D01254 Tofisopam
  D01316 Mexazolam
  D00376 Meprobamate
  DG00915 Pentobarbital
    D00499 Pentobarbital
    D00500 Pentobarbital sodium
    D02253 Pentobarbital calcium
  DG00916 Amobarbital
    D00555 Amobarbital
    D02252 Amobarbital sodium
  D01740 Barbital
  DG00917 Secobarbital
    D00430 Secobarbital
    D01310 Secobarbital sodium
  DG00919 Flurazepam
    D00329 Flurazepam
    D00695 Flurazepam hydrochloride
